Glucose and glutamine metabolism in cancer cells
Metabolic alterations in cancer cells and therapeutic implications. Naima Hammoudi, et al. Chin J Cancer. 2011 Aug;30(8):508-525. PMC4013402, F1

Glucose and glutamine are transported through cell membranes by their respective transporters (GLUT-1, -3 and -4 for glucose; SLC5A1 and SLC7A1 for glutamine). Glucose is metabolized in the cytosol to pyruvate, which can be either converted to lactate or transported into the mitochondria for further catabolism through the tricarboxylic acid (TCA) cycle coupled with respiration through the electron transport chain (ETC). In many cancer cells, glucose is mainly used for the glycolytic pathway, leading to a generation of lactate and important metablic intermediates such as glucose-6-phosphate for the pentose phosphate pathway (PPP) that generates NADPH and ribose for maintaining redox balance and synthesis of nucleic acids. The flow of glucose into mitochondria in the form of pyruvate is relatively low in cancer cells. Glutamine is actively metabolized in cancer cells, both in the cytosol and in the mitochondria, where it is catalyzed by glutaminase to generate glutamate, which is further converted to α-ketoglutarate for utilization through the TCA cycle. Both glycolysis and the TCA cycle provide important metabolic intermediates that serve as substrates for other pathways including the synthesis of nucleic acids, fatty acids, amino acids, and glutathione. The highly active pathways in cancer cells are indicated with bold arrows, whereas the less active metabolic flows are shown with thin arrows. Some of the important enzymes involved in cancer metabolism are indicated. HKII, hexokinase-2; PKM2, pyruvate kinase M2 isoform; LDH, lactate dehydrogenase; PDH, pyruvate dehydrogenase; PDK-1, pyruvate dehydrogenase kinase-1; GLS, glutaminase; IDH, isocitrate dehydrogenase.

Candidate Homo sapiens genes, from OCR of the figure and alias matching: SLC5A1, SLC7A1, GLS, PDK1
